Organism: Drosophila melanogaster
Source: iPTMnet
Note: the organism is that of the substrates

Substrates (phosphorylation sites) (1):
- e(r) (enhancer of rudimentary): S24 (UniProt); T18 (UniProt); PMID 9074495

Enzyme: CK2
